RAB40C (RAB40C, member RAS oncogene family)
Signalling relations curated in SPIKE. Organism: Homo sapiens.

Member of: Rab GTPases (family)
Interacts with: TOE1 (IP) [PMID 16169070]; PSD (IP) [PMID 16169070]